Reaction: 6beta-hydroxy-syn-pimaradiene + an oxidized flavin + H2O = 9beta-pimara-7,15-diene + a reduced flavin + O2
Not balanced or not checked.
Compounds:
- 6beta-hydroxy-syn-pimaradiene (MNXM147870; metacycM:CPD-16670), C20H32O, charge 0, SMILES C=C[C@]1(C)CC[C@@H]2C(=C[C@@H](O)[C@H]3C(C)(C)CCC[C@]23C)C1
- an oxidized flavin (MNXM729100; chebi:60531), C12H8N4O2*, charge -1, SMILES [*]N1C2=CC(C)=C(C)C=C2N=C2C(=O)[N-]C(=O)N=C21
- H2O (WATER; mnx:WATER), H2O, charge 0, SMILES [H]O[H]
- 9beta-pimara-7,15-diene (MNXM1807; chebi:50067), C20H32, charge 0, SMILES C=C[C@]1(C)CC[C@@H]2C(=CC[C@H]3C(C)(C)CCC[C@]23C)C1
- a reduced flavin (MNXM728238; chebi:62787), C12H11N4O2*, charge 0, SMILES [*]N1C2=CC(C)=C(C)C=C2NC2=C1NC(=O)NC2=O
- O2 (MNXM735438; chebi:15379), O2, charge 0, SMILES O=O

The same reaction in each source database:
- MetaCyc: (-)-9beta-pimara-7,15-diene + a reduced [NADPH-hemoprotein reductase] + dioxygen => 6beta-hydroxy-syn-pimaradiene + an oxidized [NADPH-hemoprotein reductase] + H2O

Names: syn-pimaradiene 6-hydroxylase
EC numbers: 1.14.14
Source identifiers: MetaCyc RXN-15452
MetaNetX MNXR119372
